Transcription factor: APEX1 (apurinic/apyrimidinic endodeoxyribonuclease 1)
Species: Homo sapiens
Database: OmniPath curated transcription factor targets

Targets, with the resources that list them (8):
- CCL2 (C-C motif chemokine ligand 2): CollecTRI, TRRUST; PMID 17045925
- CD19 (CD19 molecule): CollecTRI, ExTRI, TRRUST; PMID 10666449
- CYP11B2 (cytochrome P450 family 11 subfamily B member 2): CollecTRI, ExTRI, SIGNOR, TRRUST; PMID 22652909
- NFKB1 (nuclear factor kappa B subunit 1): CollecTRI, TRRUST; PMID 17045925
- PTH (parathyroid hormone): CollecTRI, ExTRI, TRRUST; PMID 14633989, 18715144
- RELA (RELA proto-oncogene, NF-kB subunit): CollecTRI, TRRUST; PMID 17045925
- SLC5A5 (solute carrier family 5 member 5): CollecTRI, ExTRI, SIGNOR, TRRUST; PMID 14630715
- TG (thyroglobulin): CollecTRI, ExTRI, SIGNOR; PMID 9813166
